MNXR151485: reaction in the MetaNetX namespace

Reaction: glycine + Gly-Ala = Gly-Gly-Ala + H2O
Mass and charge balanced.
Compounds:
- glycine (MNXM29; chebi:57305), C2H5NO2, charge 0, SMILES [NH3+]CC(=O)[O-]
- Gly-Ala (MNXM729750; sabiorkM:25730), C5H10N2O3, charge 0, SMILES CC(N=C(O)CN)C(=O)O
- Gly-Gly-Ala (MNXM729752; sabiorkM:25673), C7H13N3O4, charge 0, SMILES CC(N=C(O)CN=C(O)CN)C(=O)O
- H2O (WATER; mnx:WATER), H2O, charge 0, SMILES [H]O[H]
EC numbers: 3.4.11

The same reaction in each source database:
- SABIO-RK 10648: H2O + Gly-Gly-Ala = Glycine + Gly-Ala
